MNXR185775: albendazole monooxygenase (sufoxide-forming)

Reaction: albendazole S-oxide (MNXM1103355) + Flavin (MNXM729101) + H2O (WATER) = albendazole (MNXM3531) + Reduced flavin (MNXM728242) + O2 (MNXM735438)
Not balanced or not checked.
Compounds:
- albendazole S-oxide (MNXM1103355; chebi:16959), C12H15N3O3S, charge 0, SMILES CCCS(=O)C1=CC=C2NC(NC(=O)OC)=NC2=C1
- Flavin (MNXM729101; seedM:cpd11630), C12H9N4O2*, charge 0, SMILES [*]N1C2=CC(C)=C(C)C=C2N=C2C(=O)NC(=O)N=C21
- H2O (WATER; mnx:WATER), H2O, charge 0, SMILES [H]O[H]
- albendazole (MNXM3531; chebi:16664), C12H15N3O2S, charge 0, SMILES CCCSC1=CC=C2NC(NC(=O)OC)=NC2=C1
- Reduced flavin (MNXM728242; seedM:cpd21035), C12H11N4O2*, charge 0, SMILES [*]N1C2=CC(C)=C(C)C=C2NC2C(=O)NC(=O)N=C21
- O2 (MNXM735438; chebi:15379), O2, charge 0, SMILES O=O
EC numbers: 1.14.14.73 (albendazole monooxygenase (sufoxide-forming))

The same reaction in each source database:
- ModelSEED rxn44518: O2 + Albendazole + Reduced flavin = H2O + H+ + Albendazole S-oxide + Flavin
